aloesone and aloesin biosynthesis

Organisms with evidence: Rheum palmatum
Source: PlantCyc 17.0

Identifier: PWY-4801
Pathway class: Polyketide Biosynthesis
Expected taxonomic range: Magnoliopsida
References: PMID 12946402, 10426943, 12620338, 12226219, 8148006, 7727746, 15044020

Summary:
General background: Polyketide (exclusive of fatty acids) represent a large group of natural products, i.e. secondary metabolites that are widespread in fungi, bacteria and plants [PMID 12946402]. Polyketides are often involved as intermediates in the formation of a vast variety of secondary metabolites with mixed biosynthetic origin. Polyketide such as chalcone and 6'-deoxychalcone are precursors in the biosynthesis of thousands of biologically important compounds functioning as pigments, anti-pathogens (phytoalexins), UV protectants, signals for the interaction with microorganisms and mediators of fertility [PMID 10426943]. The entry enzymes of the biosynthesis of polyketides in plants are the polyketide synthases producing the general backbone of compounds who give rise to a large array of natural products representing an amazing degree of structural diversity. The chalcone synthase (CHS) and stilbene synthase (STS) are the most well-known plant polyketide synthases, however there exists a growing superfamily of related proteins referred to as CHS/STS-type proteins. Depending on the specific polyketide synthase involved very diverse compound classes evolve such as chalcones (flavonoid biosynthesis), stilbenes [PMID 10426943], stilbenecarboxylates [PMID 12620338], benzalacetone [PMID 12226219], pyrone, C-methylated chalcone and acridone alkaloids [PMID 8148006] [PMID 7727746]. The formation of polyketides resembles the biosynthesis of fatty acids but is different in various aspects. In contrast to fatty acid synthases (FAS) plant polyketide synthases (PKS) are relatively small homodimeric enzymes, which do not use the acyl carrier protein (ACP) as activating agent but utilize acyl-CoA esters directly as substrates. Although the synthesis of chalcone usually does not involve modifications by other proteins the chalcone derivatives reduced at a specific position in the synthesized aromatic ring are frequently found in plants increasing the structural variability of derivatives. About the pathway: The polyketide synthase (PKS) involved in the biosynthesis of aloesone represents a novel type of PKSs catalyzing six successive condensations steps with malonyl-CoA and acetyl-CoA as the starter unit. The product is an aromatic heptaketide, aloesone. The aloesone synthase (EC 2.3.1.-) isolated from rhubarb (Rheum palmatum) belongs to the CHS superfamily (PKS type III). The aloesone synthase is a plant-specific, unique enzyme taking up a central function in the biosynthesis of chromones [PMID 15044020].

Steps:
1. malonyl-CoA + H+ => aloesone + coenzyme A + CO2 + H2O (EC 2.3.1; RXN-7342)
   enzyme: aloesone synthase [Rheum palmatum], encoded by G-8562
2. UDP-α-D-glucose + aloesone => aloesin + UDP + H+ (EC 2.4.1; RXN-10732)
   no enzyme is linked to this step in the database

Genes (1): G-8562
